A KEGG ortholog group

Pathways
  Two-component system (map02020)

Functional classification
  KEGG Orthology (KO) > Brite Hierarchies > Protein families: metabolism > Protein kinases
  KEGG Orthology (KO) > Brite Hierarchies > Protein families: signaling and cellular processes > Two-component system
  Enzymes > 2. Transferases > 2.7  Transferring phosphorus-containing groups > 2.7.13  Protein-histidine kinases > 2.7.13.3  histidine kinase
  Protein kinases > Histidine kinases > OmpR family
  Two-component system > OmpR family > TctE-TctD (tricarboxylic acid transport)

The ortholog described above: two-component system, OmpR family, sensor histidine kinase TctE
KEGG ortholog K07649
Symbol: tctE
EC: 2.7.13.3

Genes in model organisms
  Pseudomonas aeruginosa PAO1: PA0757

Cross-references
  COG: COG0642
  GO: 0000155
